Thymol
organism not stated, Comparative Toxicogenomics Database, MeSH D013943

Thymol results in increased activity of protein:
- TRPV3 (PMID 19135721)
